5alpha-cholesta-7,24-dien-3-one (cpd23648) in ModelSEED biochemistry

formula C27H42O, charge 0, mass 382.0; SMILES CC(C)=CCC[C@@H](C)[C@H]1CC[C@H]2C3=CC[C@H]4CC(=O)CC[C@]4(C)[C@H]3CC[C@]12C; InChIKey LHHHZZHKUVLCJI-IINKENNYSA-N

MetaCyc CPD-12929

Formed in:
- NAD + 4alpha-carboxy-5alpha-cholesta-7,24-dien-3beta-ol <=> NADH + CO2 + 5alpha-cholesta-7,24-dien-3-one (rxn22272, EC 1.1.1.-)
Consumed in:
- NADPH + H+ + 5alpha-cholesta-7,24-dien-3-one <=> NADP + 5alpha-Cholesta-7,24-dien-3beta-ol (rxn28205, EC 1.1.1.-)